A drug

## Properties
Formula: C9H9Br2NO3
Exact mass: 336.8949
Mol weight: 338.98

## Efficacy
Antithyroid

## Class
Hormonal agent
DG01934  Antithyroid agent

Name of this drug: 3,5-Dibromo-L-tyrosine
KEGG drug D08659
Also called: Dibromotyrosine; Bromotiren (TN)

## Classification
Anatomical Therapeutic Chemical (ATC) classification > H SYSTEMIC HORMONAL PREPARATIONS, EXCL. SEX HORMONES AND INSULINS > H03 THYROID THERAPY > H03B ANTITHYROID PREPARATIONS > H03BX Other antithyroid preparations > H03BX02 Dibromotyrosine
Drug groups > Hormonal agent > DG01934  Antithyroid agent

## Comment
Same as: C03224
ATC code: H03BX02

## Cross-references
CAS: 300-38-9
PubChem: 96025342
ChEBI: 28335
PDB-CCD: DBY[PDBj]
LigandBox: D08659
J-GLOBAL: J193.705G
